ESRRA (Homo sapiens): relations recorded in Comparative Toxicogenomics Database
Pathway Commons computed the links between genes from records about chemicals. Many just mean that two genes share a chemical or a treatment in the cited papers.

ESRRA catalyses a step that precedes the step catalysed by ABCC3 [PMID 20351196, 35066093]; FLG [PMID 20351196, 30245359]; FSHB [PMID 15781295, 18401014, 18635743, 20351196, 21734263, 23254195 and 3 more]; PAEP [PMID 17649829, 20351196].
ESRRA changes the state of ACYP1 [PMID 20351196, 27156127]; ADORA1 [PMID 19698761, 20351196]; AGR2 [PMID 20351196, 20531310]; AGT [PMID 19698761, 20351196]; AHR [PMID 15026081, 16489025, 16675542, 20351196, 20436506, 20631324 and 3 more]; AICDA [PMID 19139166, 20351196]; AKT1 [PMID 19435893, 20351196]; APP [PMID 12182891, 20351196]; AR [PMID 12676605, 14565775, 14751673, 15597887, 15994348, 20351196 and 6 more]; ARF6 [PMID 20351196, 27156127]; ARNT [PMID 16675542, 20351196, 22071320, 22235307, 24299737]; ATP4A [PMID 20351196, 27156127]; BECN1 [PMID 20351196, 21034808]; BID [PMID 12574206, 16413991, 19095654, 20351196, 31278978]; BLOC1S1 [PMID 20351196, 29389661, 32088792]; BRCA1 [PMID 16417649, 16489025, 20351196, 20631324]; BRD8 [PMID 20351196, 29389661, 32088792]; BTRC [PMID 20351196, 26990689]; C2CD3 [PMID 20351196, 27156127]; CACNA1E [PMID 20351196, 23197648]; CACNB3 [PMID 20351196, 23197648]; CAD [PMID 16675542, 20351196]; CAPN1 [PMID 20351196, 24440569]; CARM1 [PMID 20351196, 20360387]; CASP3 [PMID 15615701, 19095654, 19347870, 20351196, 21732360, 24954032 and 2 more].
ESRRA changes the state of CASP7 [PMID 24967384]; CASP9 [PMID 20351196, 33484789]; CATSPERE [PMID 20351196, 27156127]; CBX3 [PMID 20351196, 27156127]; CCDC158 [PMID 20351196, 27156127]; CCDC47 [PMID 20351196, 27156127]; CCL2 [PMID 10614622, 20351196]; CCN5 [PMID 20351196, 29389661]; CCND1 [PMID 9705214, 19838210, 20351196]; CCNE1 [PMID 20351196, 23624423]; CCNG2 [PMID 20351196, 22596188]; CD58 [PMID 20351196, 27156127]; CDC14A [PMID 20351196, 27156127]; CDK2 [PMID 9705214, 20351196]; CDK4 [PMID 9705214, 20351196]; CDKN1A [PMID 9705214, 20351196, 20696891, 23684557]; CEBPB [PMID 17395694, 20351196]; CHD9 [PMID 20351196, 29389661]; CHRNA3 [PMID 11711029, 20351196]; CHRNA4 [PMID 11517245, 20351196]; CHRNB2 [PMID 11517245, 20351196]; CHRNB4 [PMID 11711029, 20351196]; CNOT1 [PMID 20351196, 29389661]; COG3 [PMID 20351196, 27156127]; COMT [PMID 20351196, 30684530].
ESRRA changes the state of CREBBP [PMID 16417649, 17872375, 19620290, 19698761, 20351196, 24771768 and 5 more]; CTNNB1 [PMID 20351196, 26990689, 27156127]; CTSD [PMID 2278856, 7498097, 7909315, 8384872, 8385571, 17157789 and 3 more]; CXCL12 [PMID 20351196, 20549624]; CXCL8 [PMID 16517565, 19401270, 20351196]; CYC1 [PMID 20351196, 27156127]; CYP1A1 [PMID 15026081, 15837795, 15964790, 16675542, 20351196, 22235307 and 1 more]; CYP1B1 [PMID 19563207, 20351196, 22071320, 24299737]; CYP2A6 [PMID 17646279, 20351196]; CYP2C9 [PMID 20351196, 21768169]; CYP3A4 [PMID 9047321, 20351196]; DEK [PMID 20351196, 23071688]; DHRS9 [PMID 20351196, 20404318]; DHX30 [PMID 20351196, 29389661]; DNAJA3 [PMID 20351196, 27156127]; DNAJB11 [PMID 20351196, 27156127]; DNMT1 [PMID 20351196, 20631324, 32986415]; DNMT3B [PMID 20351196, 30684530]; DYSF [PMID 20351196, 27156127]; E2F1 [PMID 20351196, 28880708]; EDN1 [PMID 20351196, 21795739]; EFHD2 [PMID 20351196, 27156127]; EFR3A [PMID 20351196, 27156127]; EGFR [PMID 20351196, 31468104]; EIF2S1 [PMID 20351196, 27156127].
ESRRA changes the state of ENAH [PMID 20351196, 27156127]; EP300 [PMID 16489025, 20351196, 23665804, 24771768, 25088689, 25725483 and 4 more]; ESR1 [PMID 8858116, 9048584, 9168004, 9391166, 9439733, 9460653 and 201 more]; ESR2 [PMID 8650195, 9492041, 10619402, 10964929, 11014220, 11258963 and 60 more]; ESRRG [PMID 20351196, 22935422]; EZH2 [PMID 20351196, 25088689]; FAS [PMID 19139166, 20351196]; FHL2 [PMID 15666801, 20351196]; FLNC [PMID 20351196, 27156127]; FLT1 [PMID 19828145, 20351196]; FOS [PMID 17157789, 20351196]; FOXM1 [PMID 20208560, 20351196]; FOXO1 [PMID 20351196, 21768169]; G6PC1 [PMID 20351196, 21768169]; GH1 [PMID 15772906, 20351196]; GIPC1 [PMID 20351196, 27156127]; GLUD1 [PMID 20351196, 27156127]; GNA12 [PMID 20351196, 27156127]; GNAQ [PMID 20351196, 23665804, 27156127, 29389661, 32088792]; GNB3 [PMID 20351196, 27156127]; GNRH1 [PMID 10566683, 20351196]; GPC4 [PMID 20351196, 27156127]; GPER1 [PMID 17088055, 20351196, 21300668, 25616260, 28858478, 29790728]; GPS2 [PMID 19858209, 20351196]; GREB1 [PMID 20068169, 20351196, 20846786, 23019147, 23583297, 24299737 and 2 more].
ESRRA changes the state of GSK3B [PMID 20351196, 26990689]; GSN [PMID 20351196, 29389661]; H1-3 [PMID 20351196, 27156127]; H19 [PMID 17962382, 20351196]; HDAC1 [PMID 16489025, 20351196, 30684530]; HELZ2 [PMID 20351196, 29389661, 32088792]; HNF4A [PMID 20351196, 21768169]; HOXA10 [PMID 15236964, 15890768, 20351196]; HOXB9 [PMID 20351196, 27182052]; HOXC6 [PMID 20351196, 25725483]; HR [PMID 20351196, 29389661]; HSD11B1 [PMID 20351196, 25526675]; HSD17B10 [PMID 20351196, 27156127]; HSD17B2 [PMID 20351196, 21972996]; HSDL2 [PMID 20351196, 25526675]; HSF2 [PMID 17395694, 20351196]; HSPA7 [PMID 20351196, 27156127]; HSPB1 [PMID 11174852, 19698761, 20351196]; HSPB8 [PMID 20351196, 22071320, 31614463]; HSPH1 [PMID 20351196, 31614463]; HTR1A [PMID 20351196, 21990073]; IDH3A [PMID 20351196, 27156127]; IGF1 [PMID 15809018, 17872375, 19920132, 20351196]; IGF1R [PMID 16024245, 19815064, 20351196, 23094148]; IGF2 [PMID 16037384, 20351196].
ESRRA changes the state of IGFBP1 [PMID 20085912, 20351196]; IGFBP2 [PMID 15809018, 20351196]; IGFBP3 [PMID 15809018, 20351196]; IL11 [PMID 20074812, 20351196]; IL12A [PMID 20130130, 20351196]; IL12B [PMID 20130130, 20351196]; IL1B [PMID 16934544, 20351196]; IL1RN [PMID 16934544, 20351196]; IL6 [PMID 12538720, 15528032, 15983630, 17266178, 17532054, 19401270 and 4 more]; ILK [PMID 20351196, 29389661, 32088792]; INF2 [PMID 20351196, 27156127]; INHBA [PMID 17636213, 20351196]; IRS1 [PMID 19435893, 20351196]; ITGB3BP [PMID 20351196, 29389661]; JMJD1C [PMID 20351196, 29389661]; JPT2 [PMID 20351196, 27156127]; JUN [PMID 17088408, 17395694, 20351196]; JUND [PMID 20351196, 23019147]; KARS1 [PMID 20351196, 27156127]; KAT2B [PMID 20351196, 24771768]; KAT5 [PMID 20351196, 29389661, 32088792]; KHDRBS2 [PMID 20351196, 27156127]; KLK3 [PMID 15950459, 20351196]; KLRC1 [PMID 17962382, 20351196]; KLRC3 [PMID 17395694, 20351196].
ESRRA changes the state of KMT2B [PMID 20351196, 29389661]; KMT2C [PMID 20351196, 25088689, 25725483, 27182052]; KMT2D [PMID 20351196, 25088689, 32088792]; KRT19 [PMID 20160136, 20351196]; KRT28 [PMID 20351196, 27156127]; KRT33B [PMID 20351196, 27156127]; L1CAM-AS1 [PMID 20351196, 27156127]; LCN2 [PMID 19698761, 20351196]; LCOR [PMID 20351196, 23665804, 29389661, 32088792]; LHB [PMID 909588, 3299987, 16614383, 17629525, 20351196]; LHX4 [PMID 20351196, 31614463]; LLGL2 [PMID 17962382, 20351196]; LMNB2 [PMID 20351196, 27156127]; LRRFIP1 [PMID 20351196, 27156127]; MAGOH [PMID 20351196, 27156127]; MAP4K3 [PMID 20351196, 23019147]; MBD2 [PMID 20351196, 20631324, 30684530]; MED1 [PMID 15650019, 20351196, 29389661, 32088792]; MED25 [PMID 20351196, 27273787]; MEN1 [PMID 20351196, 29389661]; MGMT [PMID 20351196, 29389661]; MIR34B [PMID 20351196, 22113133]; MMP1 [PMID 17157789, 20351196]; MMP2 [PMID 20351196, 36142876]; MMP3 [PMID 16009159, 20351196].
ESRRA changes the state of MMP7 [PMID 16009159, 20351196]; MMP9 [PMID 20351196, 20951759]; MT-ATP6 [PMID 20351196, 21034808]; MTA1 [PMID 20351196, 29389661]; MYC [PMID 17157789, 19698761, 20351196, 23071688]; MYH10 [PMID 16901965, 20351196]; N4BP3 [PMID 20351196, 27156127]; NCOA1 [PMID 10964929, 15236964, 15650019, 16489025, 16819505, 17135255 and 12 more]; NCOA2 [PMID 10964929, 15084758, 17395694, 17872375, 19838210, 20351196 and 7 more]; NCOA3 [PMID 17157789, 17395694, 17872375, 17910454, 18997820, 19620290 and 10 more]; NCOA6 [PMID 20351196, 23665804, 29389661, 32088792]; NCOR1 [PMID 17157789, 17872375, 19698761, 19858209, 20351196, 20696891 and 3 more]; NCOR2 [PMID 19698761, 20351196]; NDUFS3 [PMID 20351196, 27156127]; NELFB [PMID 20351196, 23665804, 29389661, 32088792]; NEMF [PMID 20351196, 27156127]; NFKB1 [PMID 10614622, 20351196]; NFKBIB [PMID 20351196, 29389661, 32088792]; NKD1 [PMID 17962382, 20351196]; NMNAT1 [PMID 20351196, 24771768]; NOTCH1 [PMID 19838210, 20351196]; NR0B1 [PMID 20351196, 29389661, 32088792]; NR0B2 [PMID 20351196, 29389661, 32088792]; NR1I2 [PMID 15650019, 16054614, 20351196, 21291553, 22223399]; NR1I3 [PMID 20351196, 21768169].
ESRRA changes the state of NR3C1 [PMID 20351196, 23183181]; NRBF2 [PMID 20351196, 29389661]; NRIP1 [PMID 20351196, 22071320, 23383871, 23665804, 29389661, 32088792]; NSD1 [PMID 20351196, 29389661, 32088792]; NTPCR [PMID 20351196, 27156127]; P2RX4 [PMID 20351196, 27156127]; PABPN1 [PMID 20351196, 27156127]; PAK6 [PMID 20351196, 29389661, 32088792]; PAPSS1 [PMID 20351196, 27156127]; PARP1 [PMID 20351196, 21732360, 21990073, 24967384]; PCK1 [PMID 20351196, 21768169]; PDGFA [PMID 15866426, 20351196]; PDGFB [PMID 15866426, 20351196]; PDK3 [PMID 20351196, 27156127]; PELP1 [PMID 20351196, 23665804, 29389661, 32088792]; PGAM4 [PMID 20351196, 27156127]; PGR [PMID 7414049, 8812239, 20351196, 25752796]; PHB2 [PMID 18997820, 20351196]; PIAS1 [PMID 15666801, 20351196]; PLAT [PMID 3119194, 20351196]; PLEKHG3 [PMID 20351196, 27156127]; PNRC1 [PMID 20351196, 29389661, 32088792]; PNRC2 [PMID 20351196, 23665804]; POLR2A [PMID 20351196, 25725483, 27182052]; POU5F1 [PMID 20351196, 22132214, 27551335].
ESRRA changes the state of PPARA [PMID 20351196, 29134746]; PPARGC1A [PMID 20351196, 29389661, 32088792]; PPARGC1B [PMID 20351196, 29389661]; PPRC1 [PMID 20351196, 23665804, 29389661, 32088792]; PRAME [PMID 20351196, 23665804, 29389661, 32088792]; PRKCE [PMID 20351196, 31614463]; PRL [PMID 3141044, 9112368, 10652244, 12030773, 15811834, 15950373 and 12 more]; PROX1 [PMID 20351196, 29389661, 32088792]; PSME3 [PMID 20351196, 27156127]; PTGS2 [PMID 17872375, 20351196]; PTHLH [PMID 9790998, 20351196]; PTK2 [PMID 9860891, 11335189, 11583108, 11875334, 12387416, 12402979 and 51 more]; PUF60 [PMID 20351196, 27156127]; RABEP1 [PMID 20351196, 27156127]; RB1 [PMID 20351196, 28880708]; RBBP7 [PMID 20351196, 27156127]; RBL2 [PMID 20351196, 29389661]; RCOR1 [PMID 20351196, 24771768]; RELA [PMID 10614622, 20351196, 24771768]; RFFL [PMID 20351196, 27156127]; RORA [PMID 20351196, 21359227]; SCAND1 [PMID 20351196, 32088792]; SEMG1 [PMID 20351196, 27156127]; SERPINB9 [PMID 14617632, 20351196]; SF1 [PMID 20351196, 27156127].
ESRRA changes the state of SHBG [PMID 15081833, 15556074, 20351196, 25349334]; SHC1 [PMID 16024245, 20351196, 23094148]; SIN3A [PMID 19620290, 20351196]; SIRT1 [PMID 20351196, 24771768]; SIRT2 [PMID 20351196, 24771768]; SLC25A1 [PMID 20351196, 27156127]; SLC30A9 [PMID 20351196, 23665804, 29389661]; SMC4 [PMID 20351196, 27156127]; SMPDL3B [PMID 20351196, 27156127]; SMYD1 [PMID 20351196, 27156127]; SNRPF [PMID 20351196, 27156127]; SOCS3 [PMID 16055089, 20351196]; SORBS1 [PMID 20351196, 27156127]; SP1 [PMID 16675542, 17088408, 20351196, 23733894]; SPAG1 [PMID 20351196, 27156127]; SPATA13 [PMID 17962382, 20351196]; SPTB [PMID 20351196, 27156127]; SRA1 [PMID 20351196, 34499926]; SRC [PMID 20351196, 31468104]; SRPRB [PMID 20351196, 27156127]; STUB1 [PMID 16037132, 20351196]; SULT1E1 [PMID 20351196, 23959441]; TFF1 [PMID 8168101, 14617632, 16972788, 17157789, 17872378, 19698761 and 10 more]; TFF2 [PMID 20351196, 20696891]; TGFB1 [PMID 16403803, 20351196].
ESRRA changes the state of TGFB1I1 [PMID 20351196, 29389661]; THEM6 [PMID 20351196, 27156127]; THRAP3 [PMID 20351196, 27156127]; TMEM121B [PMID 17962382, 20351196, 20404318]; TMEM205 [PMID 20351196, 27156127]; TNF [PMID 15866426, 20351196, 32328699]; TOMM70 [PMID 20351196, 27156127]; TP53 [PMID 20351196, 22113133]; TRAF6 [PMID 20351196, 29625166]; TRERF1 [PMID 20351196, 29389661]; TRIM2 [PMID 20351196, 27156127]; TRIM24 [PMID 20351196, 32088792]; TRIP4 [PMID 20351196, 32088792]; TRRAP [PMID 20351196, 23665804, 32088792]; TSC22D3 [PMID 20351196, 23183181]; TSFM [PMID 20351196, 27156127]; TSKU [PMID 20351196, 22071320]; TTF1 [PMID 19698761, 20351196]; TUBB2A [PMID 20351196, 27156127]; TXNRD1 [PMID 20351196, 23665804, 29389661, 32088792]; UBE2I [PMID 15666801, 20351196]; UBE3A [PMID 20351196, 23665804, 29389661]; VDR [PMID 17088408, 20351196]; VEGFA [PMID 17289903, 18252963, 19828145, 20351196, 30851587]; VIM [PMID 20351196, 27156127].
ESRRA changes the state of WIPI1 [PMID 20351196, 29389661, 32088792]; WWC1 [PMID 20351196, 31614463]; XBP1 [PMID 20068169, 20351196, 25721606]; ZNHIT3 [PMID 20351196, 29389661, 32088792].
ESRRA controls expression of CYP19A1 [PMID 20351196]; PMAIP1 [PMID 24967384]; TFF1; TGFB1 [PMID 35069845]; TP53 [PMID 24967384]; XAF1 [PMID 24967384].
ESRRA controls production of 17beta-estradiol [PMID 20351196].
ESRRA has its expression controlled by GPER1 [PMID 20211987]; HDAC6 [PMID 34524571]; PPARGC1A [PMID 9178750, 9286700, 26141122]; TGFB1 [PMID 30165855].
ESRRA has its state changed by ACE [PMID 14738173, 20351196]; ADRB2 [PMID 17369603, 20351196]; ANXA1 [PMID 20351196, 21777521]; CAT [PMID 10899936, 20351196]; CYP1A2 [PMID 12814970, 14638870, 15955695, 16515477]; CYP1B1 [PMID 14638870, 15479032, 15955695, 16515477]; CYP2B6 [PMID 23249762, 30796839]; DUSP1 [PMID 20351196, 21911040]; EGF [PMID 17805209, 20351196]; FGF20 [PMID 12360478, 20351196]; GSTM2 [PMID 10905636, 20351196]; GSTM3 [PMID 10905636, 20351196]; HIF1A [PMID 20042640, 20351196]; HMOX1 [PMID 19428335, 20351196, 22155307]; HPGD [PMID 19584167, 20351196]; IL10 [PMID 7582491, 12548226, 20351196]; IL1A [PMID 8218930, 15167967, 20351196, 21513769]; IL1B [PMID 1515551, 7582491, 9266823, 11229466, 11854442, 12512699 and 25 more]; NOS2 [PMID 20351196, 21147091]; PDGFA [PMID 19201774, 20351196]; PLD1 [PMID 17640750, 20351196]; PLD2 [PMID 17640750, 20351196]; PTGES [PMID 17369862, 19428335, 20042640, 20351196]; PTGES2 [PMID 20351196]; PTGS1 [PMID 10231640, 10718109, 14508638, 16894348, 17084486, 19751497 and 1 more].
ESRRA has its state changed by PTGS2 [PMID 7575673, 8621535, 8662662, 9266823, 9705326, 10231640 and 54 more]; SIRT1 [PMID 20351196, 20844277, 23257246]; SLC22A6 [PMID 14638870, 15955695, 16515477, 21244849]; SLC22A8 [PMID 14638870, 16515477, 21244849]; SLCO1B1 [PMID 20176623, 30796839]; SLCO1B3 [PMID 20176623, 30796839]; SLCO2B1 [PMID 20176623, 30796839]; SOD2 [PMID 14514642, 20351196]; TNF [PMID 1515551, 1993070, 9576062, 12743569, 15489888, 16492401 and 9 more]; VEGFA [PMID 20351196, 21681689].
ESRRA is affected by (+)-artemisinin [PMID 30818834]; 17beta-estradiol [PMID 12193582, 15223131, 15458797, 15968320, 20211987, 22574217 and 4 more]; 2,2',4,4'-Tetrabromodiphenyl ether [PMID 31675489]; 2,4,6-tribromophenol [PMID 31675489]; 2,4-dibromophenyl 2,4,6-tribromophenyl ether [PMID 31675489]; 2-(2-amino-3-methoxyphenyl)chromen-4-one [PMID 20211987]; 3,3',5,5'-tetrabromobisphenol A [PMID 31675489]; 3,6-diamino-10-methylacridinium chloride [PMID 30818834]; 3,6-diaminoacridine [PMID 30818834]; 5-aza-2'-deoxycytidine [PMID 30818834]; Aflatoxin B2 alpha [PMID 30157460]; N-benzyloxycarbonyl-L-leucyl-L-leucyl-L-leucinal [PMID 34524571]; N-methyl-4-phenylpyridinium [PMID 26141122]; PP2 [PMID 20211987]; Resveratrol [PMID 23090186, 24365713]; afimoxifene; alpha-naphthoflavone; aristolochic acid A [PMID 33212167]; benzo[a]pyrene [PMID 27901495]; berberine [PMID 30818834]; beta-naphthoflavone; biochanin A [PMID 14638870]; bisphenol A [PMID 21831745, 24231368, 24457025, 25111128, 25181051, 30022450 and 7 more]; bortezomib [PMID 20977926, 30818834]; caffeine [PMID 35688186].
ESRRA is affected by carfilzomib [PMID 30818834]; carmustine [PMID 15980968]; chlormidazole [PMID 30818834]; colforsin daropate hydrochloride [PMID 20351196]; cyazofamid [PMID 20143881]; cycloheximide [PMID 34524571]; daidzein [PMID 14638870]; diazinon [PMID 22964155]; diethylstilbestrol [PMID 11559547]; estrogen [PMID 12960079, 15821111]; etoposide [PMID 30818834]; fenpyroximate [PMID 30818834]; flavone; fluoxastrobin [PMID 30818834]; fulvestrant [PMID 15968320, 20211987]; genistein [PMID 16399490, 23019147, 24457025]; hexachlorocyclohexane [PMID 23777605]; isoflavones; kresoxim-methyl [PMID 30818834]; lead(0) [PMID 19921347]; methotrexate [PMID 17400583]; ozone [PMID 35430440]; picoxystrobin [PMID 30818834]; progesterone [PMID 15968320]; prostaglandin E2 [PMID 20351196].
ESRRA is affected by pyridaben [PMID 30818834]; rotenone [PMID 30818834]; tamoxifen [PMID 20211987, 30467747]; topotecan [PMID 30818834]; toxaphene [PMID 10493499]; trichostatin A [PMID 11705994]; trifloxystrobin [PMID 30818834]; trifluridine [PMID 30818834]; troglitazone [PMID 20860658]; valproic acid [PMID 25979313, 37505509]; vorinostat [PMID 30818834].
ESRRA is in a complex with AHR; CYP19A1; ESRRG; PNRC1; SP1; SP3; TFF1; TGFB1.